Snai2 (MGI:MGI:1096393)
Organism: Mus musculus
Type: Gene Ontology causal activity model

Annotated activities:
- Snai2 has DNA-binding transcription factor activity, RNA polymerase II-specific [PMID 18223155]
- Snai2 has DNA-binding transcription repressor activity, RNA polymerase II-specific; input Cdh5; occurs in endothelial cell [PMID 18663143]
- Snai2 has DNA-binding transcription repressor activity, RNA polymerase II-specific; input Bbc3 [PMID 16286009]
- Snai2 has chromatin binding; input Pparg [PMID 17905753]
- Snai2 acts causally upstream of or within negative regulation of extrinsic apoptotic signaling pathway in absence of ligand [PMID 10518215]
- Snai2 acts causally upstream of or within negative regulation of cell adhesion involved in substrate-bound cell migration [PMID 18663143]
- Snai2 acts causally upstream of or within regulation of apoptotic process [PMID 12833143]
- Snai2 acts causally upstream of or within white fat cell differentiation (occurs in white fat; results in acquisition of features of white adipocyte) [PMID 17905753]
- Snai2 acts causally upstream of or within negative regulation of transcription by RNA polymerase II [PMID 18223155]
- Snai2 acts causally upstream of or within negative regulation of apoptotic process [PMID 16286009]
- Snai2 acts causally upstream of or within epithelial to mesenchymal transition involved in endocardial cushion formation (occurs in endocardial cushion) [PMID 18663143]
- Snai2 acts causally upstream of or within response to radiation [PMID 12833143]
- Snai2 acts causally upstream of or within roof of mouth development (results in development of palatal shelf) [PMID 17376812]
- Snai2 acts causally upstream of or within positive regulation of fat cell differentiation [PMID 17905753]
- Snai2 acts causally upstream of or within cartilage morphogenesis [PMID 17376812]
- Snai2 acts causally upstream of or within negative regulation of stem cell proliferation [PMID 20032500]
- Snai2 acts causally upstream of or within cell migration (occurs in palatal shelf epithelium; results in movement of peridermal cell) [PMID 17376812]
- Snai2 acts causally upstream of or within cellular response to ionizing radiation [PMID 16286009]
- Snai2 acts causally upstream of or within epithelial to mesenchymal transition [PMID 17916597]
- Snai2 acts causally upstream of or within substrate-dependent cell migration (results in movement of endothelial cell) [PMID 18663143]
- Snai2 acts causally upstream of or within, positive effect (+) chromatin organization [PMID 17905753]
- Snai2 acts causally upstream of or within regulation of branching involved in salivary gland morphogenesis [PMID 20671187]
- Snai2 acts causally upstream of or within positive regulation of fat cell differentiation (occurs in white fat) [PMID 17905753]
Other statements:
- Snai2 (located in cytoplasm (part of 1-cell stage embryo)) [PMID 20046880]
- Snai2 (located in cytoplasm (part of 2-cell stage embryo)) [PMID 20046880]
- Snai2 (located in cytoplasm (part of 4-8 cell stage embryo)) [PMID 20046880]
- Snai2 (located in cytoplasm (part of inner cell mass)) [PMID 20046880]
- Snai2 (located in nucleus (part of 1-cell stage embryo)) [PMID 20046880]
- Snai2 (located in nucleus (part of 2-cell stage embryo)) [PMID 20046880]
- Snai2 (located in nucleus (part of 4-8 cell stage embryo)) [PMID 20046880]
- Snai2 (located in nucleus (part of inner cell mass)) [PMID 20046880]
- Snai2 (located in nucleus) [PMID 17507657]